superpathway of L-lysine degradation

Source: MetaCyc pathway diagram

Processes:
1. D-lysine => lys
   catalysed by: lysine racemase
2. NAD+ + H2O + lys => H+ + ammonium + allysine + NADH
   catalysed by: L-lysine 6-dehydrogenase (inhibited by Pb2+, p-chloromercuribenzoate, Hg2+); L-lysine ε-dehydrogenase (needs or is activated by lys) (inhibited by N-ethylmaleimide, p-chloromercuribenzoate, Hg2+, Cu2+)
3. allysine + ala => pyruvate + lys
   catalysed by: Lys-AT (needs or is activated by PLP) (inhibited by Co2+, p-chloromercuribenzoate, hydroxylamine, Fe2+, Hg2+, Cu2+, Mn2+)
4. 2-oxoglutarate + NADPH + H+ + lys => NADP+ + L-saccharopine + H2O
   catalysed by: α-aminoadipic semialdehyde synthase, mitochondrial (inhibited by cadaverine, Hg2+, L-lysine-p-nitroanilide, carbamoyl phosphate, hydroxylamine, Co2+, glu, S-(2-aminoethyl)-L-cysteine, L-saccharopine, Ca2+, Mg2+, Cu2+, L-homocitrulline, L-ornithine, Mn2+, L-pipecolate); saccharopine dehydrogenase / lysine-ketoglutarate reductase
5. L-saccharopine + H2O + NAD+ => allysine + glu + H+ + NADH
   catalysed by: α-aminoadipic semialdehyde synthase, mitochondrial; saccharopine dehydrogenase / lysine-ketoglutarate reductase
6. allysine + glu => lys + 2-oxoglutarate
   catalysed by: Lat
7. lys => L-β-lysine
   catalysed by: KamA (needs or is activated by Fe2+, PLP, SAM) (inhibited by Co2+, SAH, S-(2-aminoethyl)-L-cysteine, D-penicillamine, hydroxylamine, o-phenanthroline, 2,2'-dipyridyl, D-cycloserine, isoniazid); KamA
8. L-β-lysine => (3S,5S)-3,5-diaminohexanoate
   catalysed by: lysine-5,6-aminomutase (KamD, KamE); lysine 5,6-aminomutase (KamE, KamD) (needs or is activated by adenosylcobalamin, PLP) (inhibited by sodium tetrahydridoborate, Cs+, isoniazid, Rb+, K+, ammonium, hydrazine, Na+, phenylhydrazine, Li+, hydroxylamine)
9. NAD+ + H2O + (3S,5S)-3,5-diaminohexanoate => (S)-5-amino-3-oxohexanoate + H+ + ammonium + NADH
   catalysed by: L-erythro-3,5-diaminohexanoate dehydrogenase (inhibited by NADH, (3R,5R)-3,5-diammoniohexanoate); Kdd
10. acetyl-CoA + lys => coenzyme A + N6-acetyl-L-lysine + H+
   catalysed by: lysine N6-acetyltransferase; lysine N6-acetyltransferase (inhibited by Cu2+, Hg2+, Co2+, Sn2+, Zn2+, Mn2+, Mg2+, Fe2+); lysine N6-acetyltransferase (inhibited by 5-aminopentanoate)
11. N6-acetyl-L-lysine + 2-oxoglutarate => glu + 2-keto-6-acetamidocaproate
   catalysed by: N6-acetyllysine aminotransferase
12. H2O + NAD+ + 2-keto-6-acetamidocaproate => NADH + 5-acetamidovalerate + H+ + CO2
13. 5-acetamidovalerate + H2O => acetate + 5-aminopentanoate
14. acetate + ATP <=> acetyl phosphate + ADP
   catalysed by: acetate kinase; AckA (needs or is activated by Mg2+) (inhibited by p-chloromercuribenzoate); AckA; Ack (needs or is activated by Mg2+) (inhibited by phenylglyoxal, diethylpyrocarbonate); acetate kinase (needs or is activated by Mg2+); PurT; 129982 [chloroplast]; AckA (needs or is activated by Mn2+) (inhibited by Hg2+, p-hydroxymercuribenzoate); EutQ; EutP
15. coenzyme A + acetyl phosphate <=> phosphate + acetyl-CoA
   catalysed by: Pta; phosphate acetyltransferase; phosphotransacetylase; Pta [plasma membrane] (needs or is activated by K+ [plasma membrane]) (inhibited by Na+ [plasma membrane], arsenate [plasma membrane], sulfate [plasma membrane], phosphate [plasma membrane]); EutD (needs or is activated by pyruvate); Pta (needs or is activated by K+, ammonium) (inhibited by Na+); Pta (needs or is activated by pyruvate, phosphoenolpyruvate) (inhibited by ATP, phosphoenolpyruvate, NADH, NADPH, ADP, pyruvate); PduL; Cre09.g396650.t1.1 [chloroplast]; Pta (needs or is activated by Mg2+, ammonium chloride) (inhibited by ammonium sulfate)
16. acetyl-CoA + (S)-5-amino-3-oxohexanoate <=> (S)-3-aminobutanoyl-CoA + acetoacetate
   catalysed by: 3-keto-5-aminohexanoate cleavage enzyme (needs or is activated by Co2+, Mn2+) (inhibited by 5,5'-dithio-bis-2-nitrobenzoate, EDTA, Zn2+, p-chloromercuribenzoate, Cu2+, phosphate); Kce (inhibited by Mn2+, Co2+, 2-mercaptoethanol, EDTA, phosphate)
17. (S)-3-aminobutanoyl-CoA <=> crotonyl-CoA + ammonium
   catalysed by: Kal; L-3-aminobutyryl coenzyme A deaminase (needs or is activated by L-dithiothreitol) (inhibited by p-chloromercuribenzoate, Ca2+, 6,6'-dithiodinicotinate, N-ethylmaleimide, Mg2+, iodoacetamide)
18. crotonyl-CoA + a reduced electron-transfer flavoprotein <=> butanoyl-CoA + H+ + an oxidized electron-transfer flavoprotein
   catalysed by: SCAD; Bcd; butyryl-CoA dehydrogenase
19. acetoacetate + butanoyl-CoA => acetoacetyl-CoA + butanoate
   catalysed by: butyryl-CoA:acetoacetate CoA-transferase (butyryl-CoA:acetoacetate CoA-transferase β subunit, butyryl-CoA:acetoacetate CoA-transferase α subunit); butyryl-CoA:acetoacetate CoA-transferase
20. coenzyme A + acetoacetyl-CoA <=> 2 acetyl-CoA
   catalysed by: cytosolic acetyl-CoA acetyltransferase; PhbA; acetyl-CoA C-acetyltransferase; Erg10; acetoacetyl-CoA thiolase; Thl (inhibited by iodoacetamide, ATP, coenzyme A, butanoyl-CoA, 5,5'-dithio-bis-2-nitrobenzoate); PhaA; acetyl-CoA acetyltransferase; AtoB (inhibited by acetoacetyl-CoA); MvaE (inhibited by coenzyme A); BktB; mitochondrial acetyl-CoA acetyltransferase (needs or is activated by K+ [mitochondrial matrix], Na+ [mitochondrial matrix])
21. lys + O2 => 5-aminopentanamide + CO2 + H2O
   catalysed by: DavB (needs or is activated by FAD) (inhibited by Mn2+, Na+, p-chloromercuribenzoate, Hg2+, spermidine, ammonium, K+, 6-aminohexanoate, Mg2+)
22. 5-aminopentanamide + H2O => 5-aminopentanoate + ammonium
   catalysed by: DavA (needs or is activated by Al3+, Fe3+) (inhibited by arsenite, Ca2+, Fe2+, Sn2+, p-hydroxymercuribenzoate, Zn2+, Cd2+, Cu2+, Pb2+, Ba2+, Co2+, Mg2+, Hg2+)
23. lys + O2 + H2O => 6-amino-2-oxohexanoate + ammonium + hydrogen peroxide
   catalysed by: L-lysine α-oxidase (needs or is activated by FAD) (inhibited by p-chloromercuribenzoate, Cu2+, Co2+, 1,6-diaminohexane, Hg2+, Zn2+, putrescine, cadaverine, 6-aminohexanoate)
24. O2 + D-lysine + H2O => hydrogen peroxide + 6-amino-2-oxohexanoate + ammonium
   catalysed by: AmaD
25. L-pipecolate + O2 => H+ + hydrogen peroxide + 1-piperideine 6-carboxylate
   catalysed by: L-pipecolate oxidase [peroxisome]; AmaB [membrane]
26. 6-amino-2-oxohexanoate + hydrogen peroxide => H2O + CO2 + 5-aminopentanoate
27. 2-oxoglutarate + 5-aminopentanoate => glutarate semialdehyde + glu
   catalysed by: 5-aminovalerate transaminase; GabT; DavT
28. glutarate semialdehyde + H2O + NADP+ => glutarate + 2 H+ + NADPH
   catalysed by: GabD; DavD
29. H2O + glutarate semialdehyde + NAD+ => NADH + glutarate + 2 H+
30. allysine => H+ + H2O + 1-piperideine 6-carboxylate
31. 2 H2O + 1-piperideine 6-carboxylate + NAD+ => H+ + L-2-aminoadipate + NADH
   catalysed by: Pcd; Pcd (inhibited by NADH); AmaA (inhibited by sulfite, potassium cyanide, hydroxylamine, ATP)
32. H2O + allysine + NAD(P)+ => L-2-aminoadipate + 2 H+ + NAD(P)H
   catalysed by: α-aminoadipic semialdehyde dehydrogenase
33. 2-oxoglutarate + L-2-aminoadipate <=> 2-oxoadipate + glu
   catalysed by: kynurenine/alpha-aminoadipate aminotransferase; α-aminoadipate aminotransferase; LysN
34. H2O + 2-oxoadipate => glutarate + CO2
35. succinyl-CoA + glutarate <=> glutaryl-CoA + succinate
   catalysed by: succinyl-CoA-glutarate CoA-transferase [mitochondrial matrix]
36. 2-oxoadipate + NAD+ + coenzyme A => glutaryl-CoA + CO2 + NADH
   catalysed by: probable 2-oxoglutarate dehydrogenase E1 component DHKTD1
37. 6-amino-2-oxohexanoate => H+ + 1-piperideine-2-carboxylate + H2O
38. H+ + lys => CO2 + cadaverine
   catalysed by: BibA; LdcC (needs or is activated by PLP) (inhibited by pppGpp, putrescine, spermidine, ppGpp); CadA (needs or is activated by PLP) (inhibited by 6-aminohexanoate, ppGpp); DesA; L-lysine decarboxylase; Ldc (inhibited by DL -α-difluoromethyllysine, difluoromethylornithine); lysine decarboxylase [chloroplast] (needs or is activated by Fe2+ [chloroplast], PLP [chloroplast])
39. NAD(P)+ + L-pipecolate => 2 H+ + NAD(P)H + 1-piperideine-2-carboxylate
   catalysed by: ketimine reductase; DpkA (inhibited by Co2+, fluoride, potassium cyanide, Zn2+, Hg2+, p-chloromercuribenzoate, Mn2+)

Identifier: PWY-5327
